# lofexidine
Type: synthetic organic, approved drug

Targets:
α2A-adrenoceptor [ADRA2A] (agonist; pKi 8.4; human; PMID 22341244)
α2B-adrenoceptor [ADRA2B] (agonist; pKi 7.2; human; PMID 22341244)
α2C-adrenoceptor [ADRA2C] (agonist; pKi 7.2; human; PMID 22341244)